Pathway: malonyl-CoA biosynthesis
Organism: Salmonella paratyphi A (strain AKU_12601)

Class: Lipid metabolism

Sub-pathway: malonyl-CoA from acetyl-CoA
Step 1 of 1: Acetyl-coenzyme A carboxylase carboxyl transferase subunit alpha, gene accA (SSPA0231), UniProt B5BAP2, EC 2.1.3.15
  N(6)-carboxybiotinyl-L-lysyl-[protein] + acetyl-CoA = N(6)-biotinyl-L-lysyl-[protein] + malonyl-CoA [RHEA:54728]
  Location: Cytoplasm
  Evidence for the pathway: by sequence model
Step 1 of 1: Acetyl-coenzyme A carboxylase carboxyl transferase subunit beta, gene accD (SSPA0462), UniProt B5BCI0, EC 2.1.3.15
  N(6)-carboxybiotinyl-L-lysyl-[protein] + acetyl-CoA = N(6)-biotinyl-L-lysyl-[protein] + malonyl-CoA [RHEA:54728]
  Cofactors: Zn(2+)
  Location: Cytoplasm
  Evidence for the pathway: by sequence model
